A KEGG ortholog group

Pathways
* ABC transporters (map02010)

Functional classification
* KEGG Orthology (KO) > Brite Hierarchies > Protein families: genetic information processing > Chromosome and associated proteins
* KEGG Orthology (KO) > Brite Hierarchies > Protein families: signaling and cellular processes > Transporters
* Chromosome and associated proteins > Prokaryotic type > Chromosome partitioning proteins > Divisome proteins
* Transporters > ABC transporters, prokaryotic type > ABC-2 type and other transporters > Cell division transporter

The ortholog described above: cell division transport system ATP-binding protein
KEGG ortholog K09812
Symbol: ftsE

Genes in model organisms
* Escherichia coli K-12 MG1655: ftsE
* Bacillus subtilis subsp. subtilis 168: ftsE
* Mycobacterium tuberculosis H37Rv: ftsE
* Pseudomonas aeruginosa PAO1: ftsE

Cross-references
* COG: COG2884
* TC: 3.A.1.140

References
* de Leeuw E et al. Molecular characterization of Escherichia coli FtsE and FtsX. Mol Microbiol 31:983-93 (1999) doi:10.1046/j.1365-2958.1999.01245.x
